Ortholog: ribosome assembly protein 3
KEGG ortholog K14854
Symbol: RSA3

Functional classification:
KEGG Orthology (KO) > Brite Hierarchies > Protein families: genetic information processing > Ribosome biogenesis
Ribosome biogenesis > Eukaryotic type > Pre-60S particles > Other pre-60S particles

Genes in model organisms:
Saccharomyces cerevisiae (budding yeast): RSA3

References:
de la Cruz J et al. The putative RNA helicase Dbp6p functionally interacts with Rpl3p, Nop8p and the novel trans-acting Factor Rsa3p during biogenesis of 60S ribosomal subunits in Saccharomyces cerevisiae. Genetics 166:1687-99 (2004) PMID:15126390
